MNXR151900: (S)-2-haloacid dehalogenase (configuration-retaining)

Reaction: Halide + (S)-2-Hydroxyacid = an (S)-2-haloacid + H2O
Not balanced or not checked.
Compounds:
- Halide (MNXM727919; seedM:cpd11684), *, charge 0, SMILES [*]
- (S)-2-Hydroxyacid (MNXM732791; seedM:cpd12147), C2H2O3*, charge -1, SMILES [*][C@H](O)C(=O)[O-]
- an (S)-2-haloacid (MNXM96149; chebi:137405), C2HO2*2, charge -1, SMILES [*]C([*])C(=O)[O-]
- H2O (WATER; mnx:WATER), H2O, charge 0, SMILES [H]O[H]
EC numbers: 3.8.1.11 (2-haloacid dehalogenase (configuration-retaining))

The same reaction in each source database:
- ModelSEED rxn07232 ((S)-2-haloacid dehalogenase (configuration-retaining); R07309): H2O + (S)-2-Haloacid = H+ + Halide + (S)-2-Hydroxyacid
